Type: small molecule
Organism: Homo sapiens

Targets:
- [this small molecule] up-regulates the activity of DNM1L (indirect). PMID 33850055
- [this small molecule] up-regulates Demyelination (phenotype) (indirect). PMID 32454942
- [this small molecule] up-regulates M1_polarization (phenotype) (indirect). PMID 24669294
- [this small molecule] up-regulates NfKb-p65/p50 (complex). PMID 20219869
- [this small molecule] up-regulates ROS (stimulus) (indirect). PMID 35681445
- [this small molecule] up-regulates Vascular_Permeability (phenotype) (indirect). PMID 24078390
- [this small molecule] up-regulates the activity of GUCY1A2-B2 (complex) by chemical activation. PMID 15036565
- [this small molecule] up-regulates the activity of GUCY1A2-B3 (complex) by chemical activation. PMID 15036565
- [this small molecule] up-regulates the activity of GUCY1A3-B2 (complex) by chemical activation. PMID 15036565
- [this small molecule] up-regulates the activity of GUCY1A3-B3 (complex) by chemical activation. PMID 15036565

Regulator: nitric oxide
Identifier: CHEBI:16480